2,4-dienoyl-CoA reductase (NADPH2)
KEGG ortholog K00219
Symbol: fadH
EC: 1.3.1.34

[Functional classification]
- KEGG Orthology (KO) > Not Included in Pathway or Brite > Unclassified: metabolism > Enzymes with EC numbers
- Enzymes > 1. Oxidoreductases > 1.3  Acting on the CH-CH group of donors > 1.3.1  With NAD+ or NADP+ as acceptor > 1.3.1.34  2,4-dienoyl-CoA reductase [(2E)-enoyl-CoA-producing]

[Genes in model organisms]
- Escherichia coli K-12 MG1655: fadH
- Mycobacterium tuberculosis H37Rv: fadH
- Pseudomonas aeruginosa PAO1: fadH1, fadH2

[Cross-references]
- COG: COG0446 COG1902
- GO: 0008670

[References]
- He XY et al. Cloning and expression of the fadH gene and characterization of the gene product 2,4-dienoyl coenzyme A reductase from Escherichia coli. Eur J Biochem 248:516-20 (1997) PMID:9346310
